3-Amino-4,7-dihydroxy-8-chlorocoumarin (cpd09213) in ModelSEED biochemistry

formula C9H5ClNO4, charge -1, mass 226.0; SMILES Nc1c([O-])c2ccc(O)c(Cl)c2oc1=O; InChIKey IUKNBHUPGHNINH-UHFFFAOYSA-M

Synonyms: 3-amino-8-chloro-4,7-dihydroxy-2H-chromen-2-one; 3-amino-8-chloro-4,7-dihydroxycoumarin

KEGG C12469; MetaCyc CPD-25610

Formed in:
- Cl- + 3-Amino-4,7-dihydroxycoumarin <=> H+ + 3-Amino-4,7-dihydroxy-8-chlorocoumarin (rxn04583)
- 3-Amino-4,7-dihydroxycoumarin <=> 3-Amino-4,7-dihydroxy-8-chlorocoumarin (rxn07165)
- Chlorobiocic acid => 3-Dimethylallyl-4-hydroxybenzoate + 3-Amino-4,7-dihydroxy-8-chlorocoumarin (rxn39769)
Consumed in:
- H+ + 3-Dimethylallyl-4-hydroxybenzoate + 3-Amino-4,7-dihydroxy-8-chlorocoumarin <=> H2O + Chlorobiocic acid (rxn04591)